A KEGG ortholog group

[Reactions catalysed]
- (9S,13S,15Z)-12-Oxo-10,11-dihydrophyto-15-enoate + NADP+ <=> (9S,13S,15Z)-12-Oxophyto-10,15-dienoate + NADPH + H+ (R03401)
- 8-[(1R,2R)-3-Oxo-2-{(Z)-pent-2-enyl}cyclopentyl]octanoate + NADP+ <=> (9R,13R)-12-Oxo-phytodienoic acid + NADPH + H+ (R12992)

[Pathways]
- alpha-Linolenic acid metabolism (map00592)
- Metabolic pathways (map01100)
- Biosynthesis of secondary metabolites (map01110)

[Modules]
- Jasmonic acid biosynthesis (M00113)

[Functional classification]
- Enzymes > 1. Oxidoreductases > 1.3  Acting on the CH-CH group of donors > 1.3.1  With NAD+ or NADP+ as acceptor > 1.3.1.42  12-oxophytodienoate reductase

Name of this ortholog: 12-oxophytodienoic acid reductase
KEGG ortholog K05894
Symbol: OPR
EC: 1.3.1.42

[Genes in model organisms]
- Arabidopsis thaliana (thale cress): AT1G09400, AT1G18020, OPR1, OPR2, OPR3
- Oryza sativa japonica (Japanese rice): OPR12, 107279822, opdA, 136356083, 136356384, OPR7, OPR4, OPR-1, OPR10, OPR3, OG1, 9269485

[Cross-references]
- GO: 0016629

[References]
- Biesgen C and Weiler EW. Structure and regulation of OPR1 and OPR2, two closely related genes encoding 12-oxophytodienoic acid-10,11-reductases from Arabidopsis thaliana. Planta 208:155-65 (1999) doi:10.1007/s004250050545
- Stintzi A and Browse J. The Arabidopsis male-sterile mutant, opr3, lacks the 12-oxophytodienoic acid reductase required for jasmonate synthesis. Proc Natl Acad Sci U S A 97:10625-30 (2000) doi:10.1073/pnas.190264497
